Regulon: PreQ1 regulon
Species: Staphylococcus capitis SK14
Database: RegPrecise 3
Biological process: Queuosine biosynthesis
Effector: Pre-queuosine1
Regulator family: RF00522
Regulog: PreQ1 - Staphylococcaceae
Regulator type: RNA regulatory element
Size: 4 genes in 2 operons
Method: comparative genomics reconstruction; positions are relative to the first gene's start codon

Regulated operons:
- queC-queD-queE. Element: AAAAAGAGGTTCCTA... at -187 (score 39.9). Genes: queC (STACA0001_0317): Queuosine Biosynthesis QueC ATPase; queD (STACA0001_0318): Queuosine biosynthesis QueD, PTPS-I; queE (STACA0001_0319): 7-cyano-7-deazaguanosine (preQ0) biosynthesis protein QueE.
- ypdP. Element: TTTTCGCGGTTTCTA... at -50 (score 21.6). Genes: ypdP (STACA0001_1686): Substrate-specific component YpdP (COG1738) of predicted queuosine-regulated ECF transporter.
